Caption: The kinase activity of the metabolon is inhibited by lower concentrations of arginine than N-acetyl-L-glutamate kinase alone. Red broken arrows indicate inhibition by arginine.
Paper: Insight on an Arginine Synthesis Metabolon from the Tetrameric Structure of Yeast Acetylglutamate Kinase. Sergio de Cima, et al. PLoS One. 2012;7(4):e34734. PMC3329491, F1
Pathway figure: Insight on an Arginine Synthesis Metabolon from the Tetrameric Structure of Yeast Acetylglutamate Kinase
